Curated chemical-gene interactions, Comparative Toxicogenomics Database
Organism: Mus musculus

The compound results in increased expression of mRNA:
- Hmox1 (PMID 14563492)

The compound results in increased expression of protein:
- Hmox1 (PMID 14563492)

The compound results in increased activity of protein:
- Nr1i2 (PMID 26238175)

Interactions in context:
- Hemin promotes the reaction [the compound results in increased expression of HMOX1 protein] (PMID 14563492)
- HMOX1 protein promotes the reaction [the compound inhibits the reaction [Lipopolysaccharides results in increased activity of NOS2 protein]] (PMID 14563492)
- the compound inhibits the reaction [Lipopolysaccharides results in increased expression of NOS2 protein] (PMID 14563492)
- Hemin promotes the reaction [the compound inhibits the reaction [Lipopolysaccharides results in increased expression of NOS2 protein]] (PMID 14563492)
- tin protoporphyrin IX inhibits the reaction [the compound inhibits the reaction [Lipopolysaccharides results in increased activity of NOS2 protein]] (PMID 14563492)

Compound: 3-hydroxyflavone (MeSH C041477)
